# The RelA-associated Inhibitor (RAI) Family (TC 8.A.183)

Transporter Classification Database family. Class 8: Accessory Factors Involved in Transport; subclass 8.A: Auxiliary transport proteins. Superfamily: Ubiquitin Ligase (UL) Superfamily.

The RelA-associated Inhibitor (RAI) Family

RAI (Q9UKV5) is a regulator that plays a central role in the regulation of apoptosis and transcription via its interaction with NF-kappa-B and p53/TP53 proteins in humans. It blocks transcription of HIV-1 virus by inhibiting the action of both NF-kappa-B and SP1. It also inhibits p53/TP53 function, possibly by preventing the association between p53/TP53 and ASPP1 or ASPP2, and therefore suppressing the subsequent activation of apoptosis (Bergamaschi et al. 2003). Other designations include: PPP1R13L, iASPP and NKIP1. iASPP suppresses Gp78-mediated TMCO1 degradation to maintain Ca2+ homeostasis and control tumor growth and drug resistance (Zheng et al. 2022).

Ca2+ release from the endoplasmic reticulum (ER) is an essential event in the modulation of Ca2+ homeostasis, which is coordinated by multiple biological processes, ranging from cell proliferation to apoptosis. Deregulated Ca2+ homeostasis is linked with various cancer hallmarks. Zheng et al. 2022 demonstrated that a reported Ca2+-channel protein TMCO1 (transmembrane and coiled-coil domains 1) (TC# 1.A.106.1.1) is overexpressed in colon cancer tissues at protein levels but not at messenger RNA levels. TMCO1 is a substrate of ER-associated degradation E3 ligase Gp78. Intriguingly, Gp78-mediated TMCO1 degradation at K186 is under the control of the iASPP (inhibitor of apoptosis-stimulating protein of p53) oncogene. Mechanistically, iASPP robustly reduces ER Ca2+ stores, mainly by competitively binding with Gp78 and interfering with Gp78-mediated TMCO1 degradation. A positive correlation between the iASPP and TMCO1 proteins has been validated in human colon tissues. Inhibition of iASPP-TMCO1 axis promotes cytosolic Ca2+ overload-induced apoptotic cell death and reducing tumor growth both in vitro and in vivo (Zheng et al. 2022).